Tnfsf12 (MGI:MGI:1196259)
GO-CAM causal activity model. Organism: Mus musculus.

Annotated activities:
- Tnfsf12 acts causally upstream of or within positive regulation of protein catabolic process [sequence orthology: PMID 18952128]
- Tnfsf12 acts causally upstream of or within extrinsic apoptotic signaling pathway [direct assay: PMID 12821115]
Other statements:
- Tnfsf12 (located in extracellular region) [direct assay: PMID 12821115]